Nucleotide Salvage Pathway in Geobacter sulfurreducens PCA
Subsystem of Published model iJS747, a genome-scale metabolic model of Geobacter sulfurreducens PCA. It holds 38 reactions and 16 genes.
The model file names no subsystems; reactions are grouped by the subsystem or pathway that their identifiers have in BiGG, VMH, KEGG or MetaCyc, so a group may be only a fragment of its pathway.

reaction | equation | compartment | EC | gene rule | PMID
ADK1: adenylate kinase | amp + atp <=> 2 adp | cytoplasm | 2.7.4.3 | GSU2836 | -
ADK3: guanylate kinase (aMP:gTP) | amp + gtp <=> adp + gdp | cytoplasm | 2.7.4.10, 2.7.4.4 | GSU2836 | -
ADK4: adentylate kinase (ITP) | amp + itp <=> adp + idp | cytoplasm | - | GSU2836 | -
ADNK1: adenosine kinase | adn + atp => adp + amp + h | cytoplasm | 2.7.1.20, 2.7.1.74 | GSU2836 | -
ADPRDP: ADPribose diphosphatase | adprib + h2o => amp + 2 h + r5p | cytoplasm | 3.6.1.13 | GSU3354 | -
ADPT: adenine phosphoribosyltransferase | ade + prpp => amp + ppi | cytoplasm | 2.4.2.7, 2.4.2.8 | GSU1526 | -
CSND: Cytosine deaminase | csn + h2o + h => nh4 + ura | cytoplasm | 3.5.4.1 | GSU0065 | -
UPPRT: uracil phosphoribosyltransferase | prpp + ura => ppi + ump | cytoplasm | 2.4.2.9 | GSU0933 or GSU1270 | -
CYTK1: cytidylate kinase (CMP) | atp + cmp <=> adp + cdp | cytoplasm | 2.7.4.14, 2.7.4.25 | GSU2605 | -
NDPK3: nucleoside-diphosphate kinase (ATP:CDP) | atp + cdp <=> adp + ctp | cytoplasm | 2.7.4.6 | GSU1110 | -
NTPP4: Nucleoside triphosphate pyrophosphorylase (ctp) | ctp + h2o => cmp + h + ppi | cytoplasm | 3.6.1.65, 3.6.1.8, 3.6.1.9 | GSU1174 | -
RNDR3: ribonucleoside-diphosphate reductase (CDP) | cdp + trdrd => dcdp + h2o + trdox | cytoplasm | 1.17.4.1 | GSU1871 | -
CYTK2: cytidylate kinase (dCMP) | atp + dcmp <=> adp + dcdp | cytoplasm | 2.7.4.13, 2.7.4.14, 2.7.4.25 | GSU2605 | -
NDPK7: nucleoside-diphosphate kinase (ATP:dCDP) | atp + dcdp <=> adp + dctp | cytoplasm | 2.7.4.6 | GSU1110 | -
NTPP3: dCTP diphosphatase | dctp + h2o => dcmp + h + ppi | cytoplasm | 3.6.1.12, 3.6.1.65, 3.6.1.9 | GSU1174 | -
HXPRT: hypoxanthine phosphoribosyltransferase (Hypoxanthine) | hxan + prpp => imp + ppi | cytoplasm | 2.4.2.8 | GSU1017 | -
NDPK1: nucleoside-diphosphate kinase (ATP:GDP) | atp + gdp <=> adp + gtp | cytoplasm | 2.7.4.6 | GSU1110 | -
NDPK2: nucleoside-diphosphate kinase (ATP:UDP) | atp + udp <=> adp + utp | cytoplasm | 2.7.4.6 | GSU1110 | -
NTPP8: Nucleoside triphosphate pyrophosphorylase (utp) | h2o + utp => h + ppi + ump | cytoplasm | 3.6.1.8, 3.6.1.9 | GSU1174 | -
NTPP2: Nucleoside triphosphate pyrophosphorylase (gtp) | gtp + h2o => gmp + h + ppi | cytoplasm | 3.6.1.-, 3.6.1.8, 3.6.1.9 | GSU1174 | -
GK1: guanylate kinase (GMP:ATP) | atp + gmp <=> adp + gdp | cytoplasm | 2.7.4.8 | GSU2238 | -
NTPP6: Nucleoside triphosphate pyrophosphorylase (atp) | atp + h2o => amp + h + ppi | cytoplasm | 3.6.1.8, 3.6.1.9 | GSU1174 | -
RNDR1: ribonucleoside-diphosphate reductase (ADP) | adp + trdrd => dadp + h2o + trdox | cytoplasm | 1.17.4.1 | GSU1871 | -
DADK: deoxyadenylate kinase | atp + damp <=> adp + dadp | cytoplasm | 2.7.4.11, 2.7.4.13, 2.7.4.3 | GSU2836 | -
NDPK8: nucleoside-diphosphate kinase (ATP:dADP) | atp + dadp <=> adp + datp | cytoplasm | 2.7.4.6 | GSU1110 | -
NTPP5: Nucleoside triphosphate pyrophosphorylase (datp) | datp + h2o => damp + h + ppi | cytoplasm | 3.6.1.19, 3.6.1.9 | GSU1174 | -
RNDR2: ribonucleoside-diphosphate reductase (GDP) | gdp + trdrd => dgdp + h2o + trdox | cytoplasm | 1.17.4.1 | GSU1871 | -
DGK1: deoxyguanylate kinase (dGMP:ATP) | atp + dgmp <=> adp + dgdp | cytoplasm | 2.7.4.12, 2.7.4.13, 2.7.4.8 | GSU2238 | -
NDPK5: nucleoside-diphosphate kinase (ATP:dGDP) | atp + dgdp <=> adp + dgtp | cytoplasm | 2.7.4.6 | GSU1110 | -
NTPP1: Nucleoside triphosphate pyrophosphorylase (dgtp) | dgtp + h2o => dgmp + h + ppi | cytoplasm | 3.6.1.-, 3.6.1.19, 3.6.1.9 | GSU1174 | -
RNDR4: ribonucleoside-diphosphate reductase (UDP) | trdrd + udp => dudp + h2o + trdox | cytoplasm | 1.17.4.1 | GSU1871 | -
NDPK6: nucleoside-diphosphate kinase (ATP:dUDP) | atp + dudp <=> adp + dutp | cytoplasm | 2.7.4.6 | GSU1110 | -
DUTPDP: dUTP diphosphatase | dutp + h2o => dump + h + ppi | cytoplasm | 3.6.1.-, 3.6.1.23, 3.6.1.9 | GSU1595 | -
TMDS: thymidylate synthase | dump + mlthf => dhf + dtmp | cytoplasm | 2.1.1.45 | GSU3106 | -
DTMPK: dTMP kinase | atp + dtmp <=> adp + dtdp | cytoplasm | 2.7.4.12, 2.7.4.13, 2.7.4.9 | GSU3301 or GSU2229 | -
NDPK4: nucleoside-diphosphate kinase (ATP:dTDP) | atp + dtdp <=> adp + dttp | cytoplasm | 2.7.4.6 | GSU1110 | -
NTPP7: Nucleoside triphosphate pyrophosphorylase (dttp) | dttp + h2o => dtmp + h + ppi | cytoplasm | 3.6.1.19, 3.6.1.9 | GSU1174 | -
TMDK1: thymidine kinase (ATP:thymidine) | atp + thymd => adp + dtmp + h | cytoplasm | 2.7.1.145, 2.7.1.21 | GSU3301 or GSU2229 | -